Pathway: tetrahydrofolate interconversion
Organism: Roseobacter denitrificans (strain ATCC 33942 / OCh 114) (Erythrobacter sp. (strain OCh 114)) (Roseobacter denitrificans)

Class: One-carbon metabolism

Member: Formate--tetrahydrofolate ligase, gene fhs (RD1_4235), UniProt Q160C2, EC 6.3.4.3
  (6S)-5,6,7,8-tetrahydrofolate + formate + ATP = (6R)-10-formyltetrahydrofolate + ADP + phosphate [RHEA:20221]
  Evidence for the pathway: by sequence model
Member: Bifunctional protein FolD 1, gene folD1 (RD1_2105), UniProt Q167Y9, EC 1.5.1.5, 3.5.4.9
  (6R)-5,10-methylene-5,6,7,8-tetrahydrofolate + NADP(+) = (6R)-5,10-methenyltetrahydrofolate + NADPH [RHEA:22812]
  (6R)-5,10-methenyltetrahydrofolate + H2O = (6R)-10-formyltetrahydrofolate + H(+) [RHEA:23700]
  Function: Catalyzes the oxidation of 5,10-methylenetetrahydrofolate to 5,10-methenyltetrahydrofolate and then the hydrolysis of 5,10-methenyltetrahydrofolate to 10-formyltetrahydrofolate.
  Evidence for the pathway: by sequence model
Member: Bifunctional protein FolD 2, gene folD2 (RD1_4236), UniProt Q160C1, EC 1.5.1.5, 3.5.4.9
  (6R)-5,10-methylene-5,6,7,8-tetrahydrofolate + NADP(+) = (6R)-5,10-methenyltetrahydrofolate + NADPH [RHEA:22812]
  (6R)-5,10-methenyltetrahydrofolate + H2O = (6R)-10-formyltetrahydrofolate + H(+) [RHEA:23700]
  Evidence for the pathway: by sequence model
Member: Bifunctional protein FolD 3, gene folD3 (RD1_4237), UniProt Q160C0, EC 1.5.1.5, 3.5.4.9
  (6R)-5,10-methylene-5,6,7,8-tetrahydrofolate + NADP(+) = (6R)-5,10-methenyltetrahydrofolate + NADPH [RHEA:22812]
  (6R)-5,10-methenyltetrahydrofolate + H2O = (6R)-10-formyltetrahydrofolate + H(+) [RHEA:23700]
  Evidence for the pathway: by sequence model
